Organism: Escherichia coli O157:H7

Sub-pathway: D-glycero-alpha-D-manno-heptose 7-phosphate and D-glycero-beta-D-manno-heptose 7-phosphate from sedoheptulose 7-phosphate
Step 1 of 1: Phosphoheptose isomerase, gene gmhA (Z0280), UniProt P63225, EC 5.3.1.28
  2 D-sedoheptulose 7-phosphate = D-glycero-alpha-D-manno-heptose 7-phosphate + D-glycero-beta-D-manno-heptose 7-phosphate [RHEA:27489]
  Cofactors: Zn(2+)
  Location: Cytoplasm
  Evidence for the pathway: by sequence model

Pathway: D-glycero-D-manno-heptose 7-phosphate biosynthesis (carbohydrate biosynthesis) in Escherichia coli O157:H7.
